Pathway figure: Proton Transport and pH Control in Fungi
Paper: Proton Transport and pH Control in Fungi. Patricia M. Kane. Adv Exp Med Biol. ;892:33-68. PMC5957285, F3

Caption: Rim21, Dfg16, and Rim9 are plasma membrane proteins that are implicated in the initial step of ambient pH sensing. Rim8 and Rim20 represent subsequent steps in the pathway, and both have interactions with proteins of the ESCRT complex that are required for signaling. In the final steps, the Rim13 protease is activated and cleaves Rim101, which is then transported to the nucleus. Further details are provided in the text. The diagram is adapted from [].
